Regulation of the L-arabinose operon of Escherichia coli. (SBML model, repository sybila/bn-ck-analysis)

Publication: PMID 28639170

The lactose operon in Escherichia coli was the first known gene regulatory network, and it is frequently used as a prototype for new modeling paradigms. Historically, many of these modeling frameworks use differential equations. More recently, Stigler and Veliz-Cuba proposed a Boolean network model that captures the bistability of the system and all of the biological steady states. In this paper, we model the wellknown arabinose operon in E. coli with a Boolean network. This has several complex features not found in the lac operon, such as a protein that is both an activator and repressor, a DNA looping mechanism for gene repression, and the lack of inducer exclusion by glucose. For 11 out of 12 choices of initial conditions, we use computational algebra and Sage to verify that the state space contains a single fixed point that correctly matches the biology. The final initial condition, medium levels of arabinose and no glucose, successfully predicts the system’s bistability. Finally, we compare the state space under synchronous and asynchronous update, and see that the former has several artificial cycles that go away under a general asynchronous update.

Compartments: extracellular; cytosol

Species
- Ara- [extracellular]: symbol S_6; fixed. AraC protein (unbound to arabinose)
- Ge [extracellular]: symbol S_9; fixed. extracellular glucose
- Ae [extracellular]: symbol S_11; fixed. extracellular arabinose (high levels)
- Aem [extracellular]: symbol S_13; fixed. extracellular arabinose (at least medium levels)
- MS [cytosol]: symbol S_1; initial 0; levels 0-1. mRNA of the structural genes (araBAD)
- T [cytosol]: symbol S_2; initial 0; levels 0-1. transport proteins, coded for by the transport genes
- L [cytosol]: symbol S_3; initial 0; levels 0-1. DNA loop
- C [cytosol]: symbol S_4; initial 0; levels 0-1. cAMP-CAP protein complex
- MT [cytosol]: symbol S_5; initial 0; levels 0-1. mRNA of the transport genes (araEFGH)
- E [cytosol]: symbol S_7; initial 0; levels 0-1. enzymes AraA, AraB, and AraD, coded for by the structural genes
- Ara+ [cytosol]: symbol S_8; initial 0; levels 0-1. arabinose-bound AraC protein
- Am [cytosol]: symbol S_10; initial 0; levels 0-1. intracellular arabinose (medium levels)
- A [cytosol]: symbol S_12; initial 0; levels 0-1. intracellular arabinose (high levels)

Logical rules
- MS [cytosol]: level 1 if S_8 = 1 and S_4 = 1; otherwise 0
   inputs: Ara+ [cytosol] (activates), C [cytosol] (activates), L [cytosol] (inhibits)
   Ara+ in conjunction with C activates MS. L inhibits MS and is dominant over Ara+.
- T [cytosol]: level 1 if S_5 = 1; otherwise 0
   inputs: MT [cytosol] (activates)
   MT activates T.
- L [cytosol]: level 1 if S_6 = 1 and not (S_8 = 1); otherwise 0
   inputs: Ara+ [cytosol] (inhibits), Ara- [extracellular] (activates)
   Ara- activates L. Ara+ inhibits L and is dominant to Ara-.
- C [cytosol]: level 1 if not (S_9 = 1); otherwise 0
   inputs: Ge [extracellular] (inhibits)
   Ge inhibits C.
- MT [cytosol]: level 1 if S_8 = 1 and S_4 = 1; otherwise 0
   inputs: Ara+ [cytosol] (activates), C [cytosol] (activates)
   Ara+ in conjunction with C activates MT.
- E [cytosol]: level 1 if S_1 = 1; otherwise 0
   inputs: MS [cytosol] (activates)
   MS activates E.
- Ara+ [cytosol]: level 1 if S_6 = 1 and (S_10 = 1 or S_12 = 1); otherwise 0
   inputs: Ara- [extracellular] (activates), Am [cytosol] (activates), A [cytosol] (activates)
   Ara- in conjunction with A or Am activates Ara+.
- Am [cytosol]: level 1 if S_13 = 1 and S_2 = 1 or S_11 = 1; otherwise 0
   inputs: Aem [extracellular] (activates), T [cytosol] (activates), Ae [extracellular] (activates)
   Ae activates Am. Aem in conjunction with T activates Am.
- A [cytosol]: level 1 if S_11 = 1 and S_2 = 1; otherwise 0
   inputs: T [cytosol] (activates), Ae [extracellular] (activates)
   Ae in conjunction with T activates A.